MNXR193763: UDP-3-O-(3-hydroxymyristoyl)glucosamine N-acyltransferase

Reaction: UDP-2-N-[(3R)-3-hydroxy-16-methylhexadecanoyl]-3-O-[(3R)-3-hydroxyhexadecanoyl]-alpha-D-glucosamine (MNXM1132805) + H(+) (MNXM1) + a soluble [acyl-carrier protein] (MNXM740695) = UDP-3-O-[(3R)-3-hydroxy-hexadecanoyl]-alpha-D-glucosamine (MNXM1132809) + a (3R)-3-hydroxy-15-methylhexanoyl-[acp] (MNXM1134727)
Mass and charge balanced.
EC numbers: 2.3.1.191 (UDP-3-O-(3-hydroxymyristoyl)glucosamine N-acyltransferase)

The same reaction in each source database:
- MetaCyc RXN-22245: a (3R)-3-hydroxy-15-methylhexanoyl-[acp] + UDP-3-O-[(3R)-3-hydroxy-hexadecanoyl]-alpha-D-glucosamine => UDP-2-N-[(3R)-3-hydroxy-16-methylhexadecanoyl]-3-O-[(3R)-3-hydroxyhexadecanoyl]-alpha-D-glucosamine + a soluble [acyl-carrier protein] + H+
